Organism: Yersinia pseudotuberculosis serotype IB (strain PB1/+)

Sub-pathway: CTP from UDP
Step 2 of 2: CTP synthase, gene pyrG (YPTS_0787), UniProt B2K560, EC 6.3.4.2
  UTP + L-glutamine + ATP + H2O = CTP + L-glutamate + ADP + phosphate + 2 H(+) [RHEA:26426]
  L-glutamine + H2O = L-glutamate + NH4(+) [RHEA:15889]
  UTP + NH4(+) + ATP = CTP + ADP + phosphate + 2 H(+) [RHEA:16597]
  Regulation: Allosterically activated by GTP, when glutamine is the substrate; GTP has no effect on the reaction when ammonia is the substrate. The allosteric effector GTP functions by stabilizing the protein conformation that binds the tetrahedral intermediate(s) formed during glutamine hydrolysis. Inhibited by the product CTP, via allosteric rather than competitive inhibition.
  Evidence for the pathway: by sequence model

Pathway: CTP biosynthesis via de novo pathway (pyrimidine metabolism) in Yersinia pseudotuberculosis serotype IB (strain PB1/+).
